Organism: Homo sapiens

Ligands in cell-cell communication lists:
- IL13 (Interleukin-13): listed by Baccin 2019 (via LIANA), CellCall (via LIANA), CellChatDB (via LIANA), CellChatDB v2, CellTalkDB, ConnectomeDB2025, EMBRACE (via LIANA), Guide to Pharmacology (via LIANA), HPMR (via LIANA), Kirouac 2010 (via LIANA), LRdb, NicheNet v1, NicheNet v2, OmniPath ligrecextra, Pavlicev 2017, Qiao 2014, Ramilowski 2015, connectomeDB2020, iTALK; IL4 signalling; secreted signaling; KEGG: hsa04060; secreted ligand; literature supported; stimulation; cytokine; PMID 12704343, 11278629, 21469115, 23124025, 23390297, 12401408, 24030977, 20223216, 15099563, 19833085, 8910586, 18243101, 14657224, 7521688, 17404308, 14610620, 23180781, 26755705, 20406969, 20510870, 18451175, 12223527, 10485906, 20184663, 9535722, 24091328, 18250477, 33961781, 7512720, 9013879, 11867689, 16243976, 26192618, 21097505, 27216177, 20856220, 11313257, 21115385, 16413922, 26554818, 7543512, 21840487, 17485448, 23331499
- IL4 (Interleukin-4): listed by Baccin 2019 (via LIANA), CellCall (via LIANA), CellTalkDB, ConnectomeDB2025, EMBRACE (via LIANA), Guide to Pharmacology (via LIANA), LRdb, NicheNet v1, NicheNet v2, OmniPath ligrecextra, Pavlicev 2017, Qiao 2014, Ramilowski 2015, connectomeDB2020, iTALK; secreted ligand; literature supported; stimulation; cytokine; PMID 18480254, 10641437, 23103943, 12704343, 18243101
- Sulfate: listed by MetaLinksDB; metabolite binding; score 800

Receptor: IL13RA1
Protein name: Interleukin-13 receptor subunit alpha-1